Organism: Homo sapiens
Category: Drug Action

## Compounds and other labels in the diagram
Propiverine

Pathway: Propiverine Drug Metabolism Action Pathway (SMP0144842, PW146510)